MIBiG BGC0002980: sphingofungin B, sphingofungin C, sphingofungin D

Organism: Aspergillus fumigatus A1163 (NCBI taxon 451804)
Biosynthetic class: PKS, Type I (ketide length 9)
Locus: DS499596.1, positions 142959-168165. Evidence linking the locus to the compound: Knock-out studies [doi:10.1021/acschembio.1c00839]
Annotation: completeness complete, quality high, entry retired (validation failed).

Compounds
- sphingofungin B: C20H39NO6, 389.2777 Da; class Linear polyketide; SMILES CCCCCCC(CCCCCC/C=C/[C@@H]([C@H]([C@@H]([C@@H](C(=O)O)N)O)O)O)O; bioactivity: inhibitor, antifungal; structure evidence: NMR [doi:10.1021/acschembio.1c00839]; database ids npatlas:NPA019672, chebi:185613, pubchem:6439077
- sphingofungin C: C22H41NO7, 431.2883 Da; class Linear polyketide; SMILES CCCCCCC(O)CCCCCCC=C[C@H](OC(C)=O)[C@@H](O)[C@H](O)[C@H](N)C(=O)O; bioactivity: inhibitor, antifungal; structure evidence: NMR [doi:10.1021/acschembio.1c00839]; database ids chebi:216158, npatlas:NPA015248, pubchem:42608379
- sphingofungin D: C22H41NO7, 431.2883 Da; class Linear polyketide; SMILES CCCCCCC(CCCCCC/C=C/[C@@H]([C@H]([C@@H]([C@@H](C(=O)O)NC(=O)C)O)O)O)O; bioactivity: antifungal; structure evidence: MS/MS [doi:10.1021/acschembio.1c00839]; database ids pubchem:42608380, npatlas:NPA002156, chebi:187239

Supplementary material indicates that they used Aspergillus fumigatus strain CEA17 ("Genetic manipulation of A. fumigatus"), but the locus tags of the genes (Fig S1b) point to the A1163 strain. According to https://doi.org/10.1093/mmy/myaa075, A1163 looks like a derivative of CEA17: "A CEA17 derivative, harboring a functional copy of the A. niger pyrG (An12g03570, named AFUB_047540 in the annotation of the A1163 genome), and designated A1163 was subsequently sequenced at the J. Craig Venter Institute, in collaboration with Celera Genomics. Although the lineage of the A1163 isolate is irrefutably confirmed by genetic analysis, the precise origin of this laboratory isolate remains unclear". Annotation of BGC started by César Aguilar in the MIBiG 3 annotathon ("They identified and elucidated the BGC responsible for the biosynthesis of sphingofungins B, C, and D in Aspergillus fumigatus CEA 17. They refer the genome citing other publication, however the link (from the Craig Venter Institute) is no longer available."); sphG reannotated according to authors' corrected sequence

Annotated genes
- sphI (AFUB_034450): aldehyde reductase
- sphH (AFUB_034460): cytochrome P450 monooxygenase
- sphG: transcription factor
- sphF (AFUB_034480): keto-reductase
- sphE (AFUB_034490): acetyl transferase
- sphD (AFUB_034500): major facilitator superfamily
- sphC (AFUB_034510): monooxygenase
- sphB (AFUB_034520): reducing polyketide synthase
- sphA (AFUB_034530): aminoacyl transferase

References: doi:10.1021/acschembio.1c00839, doi:10.1016/s0021-9258(19)74001-0, doi:10.7164/antibiotics.45.861